# 3-oxo-5-alpha-steroid 4-dehydrogenase 2 (gene SRD5A2, UniProt P31213, HMDBP00698, locus 2p23); also called 5 alpha-SR2, S5AR 2, SR type 2, Steroid 5-alpha-reductase 2, Type II 5-alpha reductase

Organism: Homo sapiens
Type: enzyme
EC: 1.3.1.22
Location: Multi-pass membrane protein (Potential); Endoplasmic reticulum membrane; Multi-pass membrane protein; Microsome membrane
General function: Involved in 3-oxo-5-alpha-steroid 4-dehydrogenase activity
Specific function: Converts testosterone (T) into 5-alpha-dihydrotestosterone (DHT) and progesterone or corticosterone into their corresponding 5-alpha-3-oxosteroids. It plays a central role in sexual differentiation and androgen physiology.
Domains: Steroid_dh (PF02544)

## Reactions
A 3-oxo-5-alpha-steroid + NADP = a 3-oxo-Delta(4)-steroid + NADPH (experimental data)
Androstanedione + Acceptor = Androstenedione + Reduced acceptor (experimental data; R01834)
Dihydrotestosterone + Acceptor = Testosterone + Reduced acceptor (experimental data; R02497)

## Pathways
Prostate cancer (map05215); Steroid hormone biosynthesis (map00140)

## Associated metabolites
Androstenedione; Testosterone; Androstanedione; 7a,12a-Dihydroxy-cholestene-3-one; Testosterone sulfate; Dihydrotestosterone; 7a,12a-Dihydroxy-5a-cholestan-3-one; Azelaic acid (PMID 17139284, 17016423, 3207614); Dutasteride (PMID 11752352, 20426708, 19879888, 19707263, 19543428, 18318566, 16818707, 19200641, 19091347); NADP; NADPH

## Gene Ontology
Biological process: androgen biosynthetic process; small molecule metabolic process; cell differentiation; male gonad development; cell-cell signaling
Cellular component: integral to membrane; endoplasmic reticulum membrane
Component: cell part; intracellular part; cytoplasm; membrane; membrane part; intrinsic to membrane; integral to membrane
Function: catalytic activity; oxidoreductase activity; oxidoreductase activity, acting on the ch-ch group of donors; steroid dehydrogenase activity; steroid dehydrogenase activity, acting on the ch-ch group of donors; 3-oxo-5-alpha-steroid 4-dehydrogenase activity
Molecular function: 3-oxo-5-alpha-steroid 4-dehydrogenase activity; cholestenone 5-alpha-reductase activity; sterol 5-alpha reductase activity
Process: metabolic process; primary metabolic process; oxidation reduction; lipid metabolic process; steroid metabolic process

## References
PMID 14702039, PMID 15489334, PMID 1944596, PMID 1505484, PMID 1522235, PMID 7554313, PMID 8626825, PMID 8768837, PMID 9208814, PMID 9843052, PMID 9745434, PMID 10501358, PMID 10718838, PMID 10999800, PMID 11927504, PMID 12843198, PMID 14560315, PMID 15528927, PMID 16181229, PMID 15770495, PMID 16098368